MNXR202565: reaction in the MetaNetX namespace

Reaction: (9Z)-octadecenoate (MNXM1364393) + H(+) (MNXM1) + 2-(5Z,8Z,11Z,14Z-eicosatetraenoyl)-sn-glycero-3-phospho-(1D-myo-inositol) (MNXM472052) = 1-(9Z-octadecenoyl)-2-(5Z,8Z,11Z,14Z-eicosatetraenoyl)-sn-glycero-3-phospho-1D-myo-inositol (MNXM680606) + H2O (WATER)
Mass and charge balanced.
Compounds:
- (9Z)-octadecenoate (MNXM1364393; chebi:30823), C18H33O2, charge -1, SMILES CCCCCCCC/C=C\CCCCCCCC(=O)[O-]
- H(+) (MNXM1; mnx:PROTON), H, charge 1, SMILES [H+]
- 2-(5Z,8Z,11Z,14Z-eicosatetraenoyl)-sn-glycero-3-phospho-(1D-myo-inositol) (MNXM472052; chebi:193055), C29H48O12P, charge -1, SMILES CCCCC/C=C\C/C=C\C/C=C\C/C=C\CCCC(=O)O[C@H](CO)COP(=O)([O-])O[C@@H]1[C@H](O)[C@H](O)[C@@H](O)[C@H](O)[C@H]1O
- 1-(9Z-octadecenoyl)-2-(5Z,8Z,11Z,14Z-eicosatetraenoyl)-sn-glycero-3-phospho-1D-myo-inositol (MNXM680606; chebi:78765), C47H80O13P, charge -1, SMILES CCCCC/C=C\C/C=C\C/C=C\C/C=C\CCCC(=O)O[C@H](COC(=O)CCCCCCC/C=C\CCCCCCCC)COP(=O)([O-])O[C@@H]1[C@H](O)[C@H](O)[C@@H](O)[C@H](O)[C@H]1O
- H2O (WATER; mnx:WATER), H2O, charge 0, SMILES [H]O[H]

The same reaction in each source database:
- Rhea 76975: 1-(9Z-octadecenoyl)-2-(5Z,8Z,11Z,14Z-eicosatetraenoyl)-sn-glycero-3-phospho-1D-myo-inositol + H2O = 2-(5Z,8Z,11Z,14Z-eicosatetraenoyl)-sn-glycero-3-phospho-(1D-myo-inositol) + (9Z)-octadecenoate + H(+)
